# PRKAG1, protein kinase, AMP-activated, gamma 1 non-catalytic subunit (Macaca mulatta)

Lipid-related gene in the LIPID MAPS Proteome Database (LMP014690). Gene ID 709298. UniProt H9EQE8.

Alternate names: 5'-AMP-activated protein kinase subunit gamma-1;
Map Location: chromosome:11
KEGG pathways: AMPK signaling pathway; Adipocytokine signaling pathway; Circadian rhythm; FoxO signaling pathway; Hypertrophic cardiomyopathy (HCM); Insulin signaling pathway; Non-alcoholic fatty liver disease (NAFLD); Oxytocin signaling pathway
GO function: adenyl nucleotide binding (IEA); protein kinase activity (IEA)
GO process: positive regulation of gene expression (IEA)
GO component: extracellular vesicular exosome (IEA); membrane (IEA); nucleus (IEA)
Domains: CBS domain